Isobutyl alcohol (cpd10408) in ModelSEED biochemistry

formula C4H10O, charge 0, mass 74.0; SMILES CC(C)CO; InChIKey ZXEKIIBDNHEJCQ-UHFFFAOYSA-N

Synonyms: 1-Hydroxymethylpropane; 1-hydroxymethylpropane; 2-Methyl-1-propanol; 2-methyl-1-propanol; 2-methylpropan-1-ol; 2-methylpropanol; Isobutylalkohol; butanol

KEGG C14710; MetaCyc ISOBUTANOL; ChEBI 46645; BiGG ibutoh

Formed in:
- H2O + isobutyl acetate <=> Acetate + H+ + Isobutyl alcohol (rxn13216)
- NADH + H+ + 2-methylpropanal <=> NAD + Isobutyl alcohol (rxn13224)
- NADPH + H+ + 2-methylpropanal <=> NADP + Isobutyl alcohol (rxn13225)
- Isobutyl alcohol [inside] <=> Isobutyl alcohol [outside] (rxn13319)
- H2O + 2-methyl-1-propyl acetate => Acetate + H+ + Isobutyl alcohol (rxn41866)
- H2O + DIBP => H+ + Isobutyl alcohol + monoisobutyl phthalate (rxn59131)
- H2O + monoisobutyl phthalate => H+ + Phthalate + Isobutyl alcohol (rxn60009)
Consumed in:
- Acetyl-CoA + Isobutyl alcohol <=> CoA + isobutyl acetate (rxn13370)
- NAD + Isobutyl alcohol <=> NADH + H+ + isobutanal (rxn24352, EC 1.1.1.1)
- NADP + Isobutyl alcohol <=> NADPH + H+ + isobutanal (rxn44188)